A drug

## Properties
  Formula: C6416H9906N1700O2037S48
  Exact mass: 144897.0411
  Mol weight: 144986.68
  Type: Peptide Monoclonal antibody
  Sequence: (Heavy chain) QVQLVQSGAE VKKPGASVKV SCKASGYTFT SYEINWVRQA TGQGLEWMGW MNPNSGYTGY AQKFQGRVTM TRDTSISTAY MEMSSLRSED TAVYYCARDI VAANTDYYFY YGMDVWGQGT TVTVSSASTK GPSVFPLAPC SRSTSESTAA LGCLVKDYFP EPVTVSWNSG ALTSGVHTFP AVLQSSGLYS LSSVVTVPSS SLGTKTYTCN VDHKPSNTKV DKRVESKYGP PCPPCPAPEF LGGPSVFLFP PKPKDTLMIS RTPEVTCVVV DVSQEDPEVQ FNWYVDGVEV HNAKTKPREE QFQSTYRVVS VLTVLHQDWL NGKEYKCKVS NKGLPSSIEK TISKAKGQPR EPQVYTLPPS RDELTKNQVS LTCLVKGFYP SDIAVEWESN GQPENNYKTT PPVLDSDGSF FLYSKLTVDK SRWQQGNVFS CSVMHEALHN HYTQKSLSLS PG (Light chain) QSVLTQPPSA SGTPGQRVTI SCSGSNSNIG SNTVNWYHQL PGTAPKLLIY NINKRPSGVP DRFSGSKSGS SASLAISGLQ SEDEADYYCS TWDDSLDGVV FGGGTKLTVL GQPKAAPSVT LFPPSSEELQ ANKATLVCLI SDFYPGAVTV AWKADSSPVK AGVETTTPSK QSNNKYAASS YLSLTPEQWK SHRSYSCQVT HEGSTVEKTV APTECS (Disulfide bridge: H22-H96, H140-L215, H153-H209, H232-H'232, H235-H'235, H267-H327, H373-H431, H'22-H'96, H'140-L'215, H'153-H'209, H'267-H'327, H373-H'431, L22-L89, L138-L197, L'22-L'89, L'138-L'197)

## Efficacy
  Antipruritic, Anti-oncostatin M receptor antibody

## Targets
  OSMR

## Pathways of the targets
  Cytokine-cytokine receptor interaction (hsa04060)
  PI3K-Akt signaling pathway (hsa04151)
  JAK-STAT signaling pathway (hsa04630)

This drug is Vixarelimab (USAN).
KEGG drug D11800

## Classification
  Target-based classification of drugs > Cytokines and receptors > Cytokine receptors > Interleukin receptors > OSMR

## Comment
  Treatment of chronic pruritic diseases

## Cross-references
  CAS: 2243320-83-2
  PubChem: 405226666
